Reaction catalysed:
- S-succinylglutathione + H2O = glutathione + succinate + H(+)
Rhea reactions: S-succinylglutathione + H2O = glutathione + succinate + H(+) (RHEA:16713)

This is EC 3.1.2.13, S-succinylglutathione hydrolase.
Class: Hydrolases (EC 3.-.-.-) > Acting on ester bonds (EC 3.1.-.-) > Thiolester hydrolases (EC 3.1.2.-)
